MNXR158650: 2-Methyl-Branched-Chain-Enoyl Coenzyme A Reductase

Reaction: (2E)-pentenoyl-CoA + FADH2 + 2 H(+) = pentanoyl-CoA + FAD
Mass and charge balanced.
Compounds:
- (2E)-pentenoyl-CoA (MNXM1104255; chebi:86160), C26H38N7O17P3S, charge -4, SMILES CC/C=C/C(=O)SCCNC(=O)CCNC(=O)[C@H](O)C(C)(C)COP(=O)([O-])OP(=O)([O-])OC[C@H]1O[C@@H](N2C=NC3=C2N=CN=C3N)[C@H](O)[C@@H]1OP(=O)([O-])[O-]
- FADH2 (MNXM1105762; chebi:58307), C27H33N9O15P2, charge -2, SMILES CC1=CC2=C(C=C1C)N(C[C@H](O)[C@H](O)[C@H](O)COP(=O)([O-])OP(=O)([O-])OC[C@H]1O[C@@H](N3C=NC4=C3N=CN=C4N)[C@H](O)[C@@H]1O)C1=C(N2)C(=O)NC(=O)N1
- H(+) (MNXM1; mnx:PROTON), H, charge 1, SMILES [H+]
- pentanoyl-CoA (MNXM1104372; chebi:57389), C26H40N7O17P3S, charge -4, SMILES CCCCC(=O)SCCNC(=O)CCNC(=O)[C@H](O)C(C)(C)COP(=O)([O-])OP(=O)([O-])OC[C@H]1O[C@@H](N2C=NC3=C2N=CN=C3N)[C@H](O)[C@@H]1OP(=O)([O-])[O-]
- FAD (MNXM1364149; chebi:57692), C27H33N9O15P2, charge 0, SMILES CC1=CC2=C(C=C1C)N(C[C@H](O)[C@H](O)[C@H](O)COP(=O)(O)OP(=O)(O)OC[C@H]1O[C@@H](N3C=NC4=C3N=CN=C4N)[C@H](O)[C@@H]1O)C1=NC(=O)NC(=O)C1=N2

The same reaction in each source database:
- BiGG HMR_3202 (2-Methyl-Branched-Chain-Enoyl Coenzyme A Reductase): Flavin adenine dinucleotide reduced + (2E)-Pentenoyl Coenzyme A = Flavin adenine dinucleotide oxidized + Pentanoyl Coenzyme A
- VMH HMR_3202: Flavin adenine dinucleotide oxidized + Pentanoyl Coenzyme A => Flavin adenine dinucleotide reduced + (2E)-Pentenoyl-CoA
